# BetI regulon

Organism: Shewanella pealeana ATCC 700345
Source: RegPrecise 3
Regulator type: Transcription factor
Regulation mode: repressor
Size: 5 genes in 1 operons
Method: comparative genomics reconstruction; positions are relative to the first gene's start codon

Regulated operons:
Operon betI-betB-betA-betT-Sbal_1327
  Site: TTAATTGAACGTTCAATCAA at -97 (score 7.3)
  betI (Spea_1009): glycine betaine biosynthesis transcriptional regulator, TetR family
  betB (Spea_1008): Betaine aldehyde dehydrogenase (EC 1.2.1.8)
  betA (Spea_1007): Choline dehydrogenase (EC 1.1.99.1)
  betT (Spea_1006): Predicted choline transporter BetT, BCCT family
  Sbal_1327 (Spea_1005): Conserved hypothetical protein 2001

Biological process: Osmotic stress response
Effector: Betaine
Regulator family: TetR
Regulator locus tag: Spea_1009
Regulog: BetI - Shewanellaceae
